Pathway figure: Galactose metabolism pathway in Streptococcus pneumoniae D39
Paper: The LuxS/AI-2 Quorum-Sensing System of Streptococcus pneumoniae Is Required to Cause Disease, and to Regulate Virulence- and Metabolism-Related Genes in a Rat Model of Middle Ear Infection. Mukesh K. Yadav, et al. Front Cell Infect Microbiol. 2018;8:138. PMC5945837, F8
Candidate Homo sapiens genes, from OCR of the figure and alias matching: GAL, GALM, TBP

Caption: Schematic representation of galactose metabolism pathway in Streptococcus pneumoniae D39. In S. pneumoniae, lactose, and galactose are metabolized by the tagatose-6-phosphate pathway (light gray box) and the Leloir pathway (left; light pink box). The lacA, lacB, lacC, and lacD genes are involved in the tagatose-6-phosphate pathway, and the galM, galK, galT-1, and galE-2 genes are involved in the Leloir pathway. The lacE2 gene (which encodes the PTS system, lactose-specific IIBC component) is required for galactose transport. The lacA, lacB, lacC, lacD, galM, and lacE-2 genes were downregulated in the present study.
